Ortholog: type III secretion control protein HpaB
KEGG ortholog K18380
Symbol: hpaB

Modules
- Xanthomonas spp. pathogenicity signature, T3SS and effectors (M00660)

Functional classification
- KEGG Orthology (KO) > Brite Hierarchies > Protein families: signaling and cellular processes > Secretion system
- Secretion system > Type III secretion system > Type III secretion related proteins

References
- Buttner D et al. HpaB from Xanthomonas campestris pv. vesicatoria acts as an exit control protein in type III-dependent protein secretion. Mol Microbiol 54:755-68 (2004) doi:10.1111/j.1365-2958.2004.04302.x
